Kinetic measurements of one enzymatic reaction
Helicobacter pylori: Aminopeptidases (EC 3.4.11), HP_1037 (O25681). Source: Biochemical Characterization of Hypothetical Proteins from Helicobacter pylori (PMID 23825549).
  - forward direction; rate law Michaelis-Menten; pH 4.5, 30 °C; Vmax 2.367e-05 ± 1e-06 M s^-1, concentration(L-Pyroglutamyl-Pro-Arg-p-nitroanilide) 0.001 to 0.02 M, kcat/Km(L-Pyroglutamyl-Pro-Arg-p-nitroanilide) 50 M^-1 s^-1, kcat 0.3867 ± 0.01 s^-1, Km(L-Pyroglutamyl-Pro-Arg-p-nitroanilide) 0.00756 ± 0.00027 M, concentration(unknown compound) 1.2e-08 M
Homo sapiens: Serine endopeptidases (EC 3.4.21), CORIN (Q9Y5Q5). Source: Functional analysis of the transmembrane domain and activation cleavage of human corin: design and characterization of a soluble corin (PMID 14559895).
  - forward direction
Homo sapiens: tryptase (EC 3.4.21.59). Source: The heterogeneity of mast cell tryptase from human lung and skin (PMID 12605678).
  - forward direction; tissue lung mast cell; rate law Michaelis-Menten; pH 8, 25 °C; kcat/Km(L-Pyroglutamyl-Pro-Arg-p-nitroanilide) 1.51e+05 M^-1 s^-1, Km(L-Pyroglutamyl-Pro-Arg-p-nitroanilide) 0.00037 M, concentration(L-Pyroglutamyl-Pro-Arg-p-nitroanilide) 5e-05 to 0.002 M, kcat 56.4 s^-1
  - forward direction; tissue lung mast cell; rate law Michaelis-Menten; pH 8, 25 °C; Km(L-Pyroglutamyl-Pro-Arg-p-nitroanilide) 0.00064 M, kcat/Km(L-Pyroglutamyl-Pro-Arg-p-nitroanilide) 8.8e+04 M^-1 s^-1, kcat 56.9 s^-1, concentration(L-Pyroglutamyl-Pro-Arg-p-nitroanilide) 5e-05 to 0.002 M
  - forward direction; tissue skin mast cell; rate law Michaelis-Menten; pH 8, 25 °C; kcat 106.6 s^-1, concentration(L-Pyroglutamyl-Pro-Arg-p-nitroanilide) 5e-05 to 0.002 M, Km(L-Pyroglutamyl-Pro-Arg-p-nitroanilide) 0.00042 M, kcat/Km(L-Pyroglutamyl-Pro-Arg-p-nitroanilide) 2.51e+05 M^-1 s^-1
  - forward direction; tissue skin mast cell; rate law Michaelis-Menten; pH 8, 25 °C; Km(L-Pyroglutamyl-Pro-Arg-p-nitroanilide) 0.00042 M, kcat/Km(L-Pyroglutamyl-Pro-Arg-p-nitroanilide) 2.39e+05 M^-1 s^-1, concentration(L-Pyroglutamyl-Pro-Arg-p-nitroanilide) 5e-05 to 0.002 M, kcat 100.7 s^-1

Reaction: H2O + L-Pyroglutamyl-Pro-Arg-p-nitroanilide <-> 4-Nitroaniline + L-Pyroglutamyl-Pro-Arg (SABIO-RK)